MNXR205070: reaction in the MetaNetX namespace

Reaction: (4Z,7Z,10Z,13Z,16Z)-docosapentaenoyl-CoA + H2O = docosa-4,7,10,13,16-pentaenoic acid + H(+) + CoA
Mass and charge balanced.

The same reaction in each source database:
- VMH HMR_0426: Water + docosa-4,7,10,13,16-pentaenoyl coenzyme A => h + Coenzyme A + docosa-4,7,10,13,16-pentaenoic acid
